MNXR204585: reaction in the MetaNetX namespace

Reaction: Ureidoisobutyric acid (MNXM1363400) = Dihydrothymine (MNXM1372220) + H2O (WATER)
Mass and charge balanced.

The same reaction in each source database:
- VMH DHPM2: Water + 5,6-dihydrothymine => h + 3-Ureidoisobutyrate
